Reaction: thio-NAD (MNXM1102098) + methylglyoxal (MNXM310) + H2O (WATER) = thio-NADH (MNXM162778) + pyruvate (MNXM23)
Not balanced or not checked.
Compounds:
- thio-NAD (MNXM1102098; metacycM:CPD-19562), C21H26N7O13P2S, charge -1, SMILES NC(=S)C1=CC=C[N+]([C@@H]2O[C@H](COP(=O)([O-])OP(=O)([O-])OC[C@H]3O[C@@H](N4C=NC5=C4N=CN=C5N)[C@H](O)[C@@H]3O)[C@@H](O)[C@H]2O)=C1
- methylglyoxal (MNXM310; chebi:17158), C3H4O2, charge 0, SMILES CC(=O)C=O
- H2O (WATER; mnx:WATER), H2O, charge 0, SMILES [H]O[H]
- thio-NADH (MNXM162778; sabiorkM:22887)
- pyruvate (MNXM23; chebi:15361), C3H3O3, charge -1, SMILES CC(=O)C(=O)[O-]

The same reaction in each source database:
- SABIO-RK: H2O + Methylglyoxal + thio-NAD+ = Pyruvate + H+ + thio-NADH

Names: 2-oxoaldehyde dehydrogenase (NAD(+))
EC numbers: 1.2.1.23 (2-oxoaldehyde dehydrogenase (NAD(+)))
Source identifiers: SABIO-RK 10071
MetaNetX MNXR129414
